ABI1+BRK1+CYFIP2+NCKAP1+WASF3
Organism: Homo sapiens
Identifier: complex of Q8IZP0_Q8WUW1_Q96F07_Q9UPY6_Q9Y2A7

Regulation collected from pathway and interaction resources:
Signalling regulators without a cited paper, each activates ABI1+BRK1+CYFIP2+NCKAP1+WASF3: ARF1, RAC1 [KEGG-MEDICUS]

Intercellular roles and location: intracellular